MNXR194527: beta-D-mannopyranose 2-epimerase

Reaction: beta-D-glucose (MNXM1364060) = beta-D-mannose (MNXM731842)
Mass and charge balanced.
Compounds:
- beta-D-glucose (MNXM1364060; chebi:15903), C6H12O6, charge 0, SMILES OC[C@H]1O[C@@H](O)[C@H](O)[C@@H](O)[C@@H]1O
- beta-D-mannose (MNXM731842; chebi:28563), C6H12O6, charge 0, SMILES OC[C@H]1O[C@@H](O)[C@@H](O)[C@@H](O)[C@@H]1O
EC numbers: 5.1.3.44 (mannose 2-epimerase)

The same reaction in each source database:
- KEGG R12664 (beta-D-mannopyranose 2-epimerase): beta-D-Mannose <=> beta-D-Glucose
- MetaCyc RXN-21855: beta-D-mannopyranose <=> beta-D-glucopyranose
- Rhea 65936: beta-D-mannose = beta-D-glucose
